Literature:
In vitro assembly of a complete, pentaglycine interpeptide bridge containing cell wall precursor (lipid II-Gly5) of Staphylococcus aureus. Schneider T Molecular microbiology 2004 Jul, PMID 15228543

These are the curators' notes on the SEED subsystem tRNA-dependent amino acid transfers.